Organism: Homo sapiens

Complexes listed under this subunit:
1. Noc4p/Nop14p complex: [this subunit], NOC4L [Compleat; PMID 12446671]

Subunit: NOP14